EC 4.2.1.98: 16alpha-hydroxyprogesterone dehydratase

Reaction catalysed:
- 16alpha-hydroxyprogesterone = 16,17-didehydroprogesterone + H2O
Other names: 16alpha-dehydroxylase; 16alpha-hydroxyprogesterone dehydroxylase; 16-dehydroprogesterone hydratase; hydroxyprogesterone dehydroxylase
Comments:
- 16alpha-Hydroxypregnenolone is also a substrate.
- Formerly EC 4.2.1.86.
Class: Lyases (EC 4.-.-.-) > Carbon-oxygen lyases (EC 4.2.-.-) > Hydro-lyases (EC 4.2.1.-)
Rhea reactions: 16alpha-hydroxyprogesterone = 16,17-didehydroprogesterone + H2O (RHEA:12584)
